Organism: Homo sapiens

Complexes listed under this subunit:
1. Acetylcholine_byCHAT: [this subunit] [CellPhoneDB]
2. Acetylcholine_byCHAT_and_SLC5A7: [this subunit], SLC5A7 [CellChatDB, CellPhoneDB]
3. Acetylcholine_byCHAT_and_SLC18A3: [this subunit], SLC18A3 [CellChatDB, CellPhoneDB]
4. Acetylcholine_byCHAT_and_SLC10A4: [this subunit], SLC10A4 x2 [CellChatDB, CellPhoneDB]

Subunit: CHAT